Organism: Homo sapiens

Regulation collected from pathway and interaction resources:
AR (Androgen receptor) regulates transcription of [this gene product] [HTRIdb; PMID 20610535]
Binding partners, no direction known: KRT86 [HuRI, IntAct; PMID 32296183]; PPL [HuRI, IntAct; PMID 32296183]

Intercellular roles and location: intracellular

Target: KRT39
Identifier: Q6A163
Protein name: Keratin, type I cytoskeletal 39